EC 3.6.1.74: mRNA 5'-phosphatase (BRENDA)
MetaCyc pathways: mRNA capping I

Protein in Saccharomyces cerevisiae: CET1 (O13297) [Itoh 1984]; CET1 (O13297), CTL1 (Q03220) [Rodriguez 1999]
Natural substrates and products in Saccharomyces cerevisiae: a 5'-triphospho-[mRNA] + H2O -> a 5'-diphospho-[mRNA] + phosphate [Itoh 1984, Rodriguez 1999]
Substrates and products in Saccharomyces cerevisiae: the enzyme is specific for the gamma-phosphoryl group at the 5'-terminus of RNA, it does not hydrolyze ATP. It can hydrolyze the gamma-phosphoryl group of pppGp, but the RNA substrates with longer chain length are preferred [Itoh 1984]; pppA-terminated poly(A) + H2O -> ppA-terminated poly(A) + phosphate [Itoh 1984]; pppG-terminated mRNA + H2O -> ppG-terminated mRNA + phosphate (lower activity) [Itoh 1984]; enzyme Cet1 releases the gamma-phosphate from the terminal ATP of RNA [Rodriguez 1999]; recombinant CTL1 releases the gamma-phosphate from the 5'-end of RNA to produce a diphosphate terminus. The enzyme is specific for polynucleotide RNA in the presence of magnesium, but becomes specific for nucleotide triphosphates in the presence of manganese. No activity with [gamma32P]ATP-terminated pppA [Rodriguez 1999]; pppApCpC + H2O -> ppApCpC + phosphate ([gamma32P]ATP-terminated trimeric RNA or [alpha32P]ATP-terminated trimeric RNA) [Rodriguez 1999]
Metals and ions in Saccharomyces cerevisiae: Mg2+ (required, optimum concentrations between 0.03 and 0.5 mM) [Itoh 1984]; Mg2+ (activates optimally at 5 mM Mg2+, inhibition above) [Rodriguez 1999]; Mg2+ (activates optimally at up to 30 mM) [Rodriguez 1999]; Mn2+ (enzyme CTL1 is completely inactive on trimer RNA in presence of Mn2+, and enzyme CTL1 exhibits ATPase activity only in presence of Mn2+) [Rodriguez 1999]; Mg2+ and Mn2+ can alter the enzyme substrate specificity, overview [Rodriguez 1999]; the substrate specificity of Cet1 is unaltered by Mg2+ or Mn2+ [Rodriguez 1999]
Inhibitors (-) in Saccharomyces cerevisiae: GTP (60% inhibition at 1 mM) [Itoh 1984]; Mn2+ (90% inhibition at 1 mM) [Itoh 1984]; no inhibition by GDP and ppGp [Itoh 1984]; phosphate (31% inhibition at 10 mM, 91% at 30 mM) [Itoh 1984]; polyA (12% inhibition at 0.1 mg/ml) [Itoh 1984]; polyU (88% inhibition at 0.1 mg/ml) [Itoh 1984]; ppGpCpC (50% inhibition at about 0.05 mM) [Itoh 1984]; ppGpCpC(A2,U2,G) (46% inhibition at 0.005 mM) [Itoh 1984]; pppGp (50% inhibition at about 0.1 mM) [Itoh 1984]; pppGpCpC (50% inhibition at about 0.005 mM) [Itoh 1984]; Mn2+ (enzyme CTL1 is completely inactive on trimer RNA in presence of Mn2+, and enzyme CTL1 exhibits ATPase activity only in presence of Mn2+) [Rodriguez 1999]; no inhibition pf Cet1 by 10 mM sodium vanadate; no inhibition pf CTL1 by 10 mM sodium vanadate [Rodriguez 1999]
KM in Saccharomyces cerevisiae: kinetics, overview [Itoh 1984]; 0.0014 mM for pppA-terminated poly(A) (pH 7.0, 30°C) [Itoh 1984]
Function in Saccharomyces cerevisiae: physiological function (the mRNA-capping enzyme from Saccharomyces cerevisiae catalyzes (a) removal of the gamma-phosphoryl group from the 5'-end of the newly formed mRNA and (b) guanylylation of the resulting diphosphoryl end (EC 2.7.7.50)) [Itoh 1984]; evolution (CTL1 is the second member of the yeast RNA triphosphatase family. Enzyme CTL1 resembles the C-terminus of Cet1, which has RNA triphosphatase activity) [Rodriguez 1999]; evolution (RNA 5'-triphosphatase activity is widely distributed among prokaryotes, eukaryotes, and viruses) [Rodriguez 1999]; Mg2+ and Mn2+ can alter the enzyme substrate specificity, overview [Rodriguez 1999]; physiological function (capping enzyme RNA 5'-triphosphatase-like 1 (CTL1) is not essential for cell viability and no genetic or physical interactions with the capping enzyme genes are observed. Enzyme CTL1 is probably involved in an RNA processing event other than mRNA capping. CTL1 has no obvious role in 5' mRNA cap formation) [Rodriguez 1999]; physiological function (cellular capping enzymes are bifunctional. The mRNA triphosphatase Cet1 part removes the gamma-phosphate from the 5'-end of RNA, and the Ceg1 part shows RNA guanylyltransferase activity and adds GMP to the resulting diphosphate end in a 5'-5'-orientation. The cap structure is then modified by one or more methyltransferases) [Rodriguez 1999]
Localisation in Saccharomyces cerevisiae: cytoplasm [Rodriguez 1999]; nucleus [Rodriguez 1999]
Subunits in Saccharomyces cerevisiae: x * 37000, about, enzyme CTL1, sequence calculation [Rodriguez 1999]
pH optimum in Saccharomyces cerevisiae: 6.5-8.5 (broad optimum) [Itoh 1984]; 7.5-8 [Rodriguez 1999]
pH range in Saccharomyces cerevisiae: 7-8 (inactive below pH 7.0) [Rodriguez 1999]
Temperature optimum in Saccharomyces cerevisiae: 30 °C (assay at) [Itoh 1984]
Cloning in Saccharomyces cerevisiae: gene CET1, recombinant expression of wild-type His7-tagged Cet1 and of C-terminally truncated mutant Cet1 (265-549) in Escherichia coli strain BL21(DE3) [Rodriguez 1999]; gene CTL1, DNA and amino acid sequence determination and analysis, sequence comparisons, recombinant expression of the GFP-tagged enzyme in Saccharomyces cerevisiae strain YSB613 cells in nucleus and cytoplasm, recombinant expression of His7-tagged Cet1 in Escherichia coli strain BL21(DE3) [Rodriguez 1999]
Purification in Saccharomyces cerevisiae: recombinant His7-tagged Cet1 from Escherichia coli strain BL21(DE3) by nickel affinity chromatography, dialysis, cation exchange chromatography, dialysis, and anion exchange chromatography [Rodriguez 1999]; recombinant His7-tagged wild-type and truncated mutant CTL1s from Escherichia coli strain BL21(DE3) by nickel affinity chromatography, anion exchange chromatography, and cation exchange chromatography [Rodriguez 1999]
Names used in Saccharomyces cerevisiae: mRNA-capping enzyme [Itoh 1984]; capping enzyme RNA 5'-triphosphatase-like 1 [Rodriguez 1999]; CET1 [Rodriguez 1999]; Cet1 RNA triphosphatase [Rodriguez 1999]; Ctl1 [Rodriguez 1999]; mRNA capping enzyme [Rodriguez 1999]; RNA 5'-triphosphatase [Rodriguez 1999]

Protein in Homo sapiens: RNGTT (O60942) [Yamada-Okabe 1998a, Pillutla 1998, Yamada-Okabe 1998b]
Natural substrates and products in Homo sapiens: a 5'-triphospho-[mRNA] + H2O -> a 5'-diphospho-[mRNA] + phosphate [Yamada-Okabe 1998a, Pillutla 1998, Yamada-Okabe 1998b]
Substrates and products in Homo sapiens: a 5'-triphospho-[mRNA] + H2O -> a 5'-diphospho-[mRNA] + phosphate ([gamma-32P]ATP-terminated RNA) [Yamada-Okabe 1998a, Yamada-Okabe 1998b]; cap formation by the eukaryotic GTase (EC 2.7.7.50) requires an RNA with a 5'-diphosphate end as the substrate. Inability of the human capping enzyme to bind to the yeast GTase [Yamada-Okabe 1998a]
Function in Homo sapiens: malfunction (HCE1A and HCE1B have been identified as variants of HCE1. Hce1p possesses both TPase and GTase activities, but Hce1a and Hce1b proteins have deletions within the ORF and lack GTase activity. The failure of Hce1a and Hce1b proteins to complement an Saccharomyces cerevisiae cet1DELTA null mutation may be due to the failure of complex formation between the yeast GTase and the human capping enzyme) [Yamada-Okabe 1998a]; neither the full-length human capping enzyme nor its TPase domain interact with the yeast GTase. The failure of the human TPase activity to complement an Saccharomyces cerevisiae cet1DELTA null mutation is attributable, at least in part, to the inability of the human capping enzyme to associate with the yeast GTase, and the physical association of GTase and TPase is essential for the function of the capping enzyme in vivo [Yamada-Okabe 1998a]; physiological function (during transcription by RNA polymerase II, a cap structure is formed on the 5'-termini of most nascent nuclear pre-mRNAs. Capping of mRNA has been shown to be important for the stabilization, processing, nuclear export, and efficient translation of mRNA. Capping involves at least three enzymes called mRNA 5'-triphosphatase (TPase), mRNA 5'-guanylyltransferase (GTase), and cap methyltransferase (MTase). TPase converts the 5'-triphosphate end of a nascent RNA chain into a diphosphate end, and GTase transfers the GMP moiety of GTP to the newly produced 5'-diphosphate end of RNA to form a blocking structure. Thereafter, MTase attaches a methyl group to the 7 position of the terminal guanosine of RNA. As GTase and TPase are essential for the synthesis of the core cap structure, they are called mRNA 5'-capping enzymes. The physical association of mRNA 5'-guanylyltransferase (GTase) and mRNA 5'-triphosphatase (TPase) is essential for the function of the capping enzyme in vivo. In humans, GTase and TPase activities always reside in one enzyme, HCE1) [Yamada-Okabe 1998a]; evolution (metazoans including humans contain a separate cap methyltransferase (RNA guanine-7-methyltransferase, RNMT), but the RNA 5'-triphosphatase and guanylyltransferase activities are contained as N- and C-terminal domains in a bifunctional capping enzyme (RNGTT) encoded by a single gene) [Pillutla 1998]; physiological function (the capping enzyme selectively binds to the phosphorylated, elongating form of RNA polymerase II (polII) for specific capping of pol II transcripts. Caps are formed on nascent pre-mRNAs by the sequential action of RNA 5'-triphosphatase, which removes the gamma-phosphate of the initiating nucleotide, RNA guanylyltransferase, which transfers GMP from GTP to the resulting diphosphate end, and RNA (guanine-7) methyltransferase, which methylates the guanine N7 position of the newly formed GpppN termini) [Pillutla 1998]
Function in Homo sapiens: physiological function (enzyme variant Hce1p displays both mRNA 5'-triphosphatase (TPase) and mRNA 5'-guanylyltransferase (GTase, EC 2.7.7.50) activities, and it forms a cap structure at the 5'-triphosphate end of RNA, demonstrating that it indeed specifies an active mRNA 5'-capping enzyme. The recombinant proteins derived from HCE1A and HCE1B possess only TPase activity. When expressed from ADH1 promoter, HCE1, but not HCE1A and HCE1B, complements Saccharomyces cerevisiae CEG1 and CET1, the genes for GTase and TPase in yeast, respectively. These results demonstrate that the N-terminal part of Hce1p is responsible for TPase activity and the C-terminal part is essential for GTase activity. In addition, the human TPase domain cannot functionally substitute for the yeast enzyme in vivo) [Yamada-Okabe 1998b]
Source tissue in Homo sapiens: HeLa cell [Yamada-Okabe 1998b]
Variants in Homo sapiens: E345A (site-directed mutagenesis, the mutant cannot complement Saccharomyces cerevisiae CEG1 deficient mutants) [Yamada-Okabe 1998b]; K294A (site-directed mutagenesis, the mutant cannot complement Saccharomyces cerevisiae CEG1 deficient mutants) [Yamada-Okabe 1998b]; K458A (site-directed mutagenesis, the mutant cannot complement Saccharomyces cerevisiae CEG1 deficient mutants) [Yamada-Okabe 1998b]; K460A (site-directed mutagenesis, the mutant cannot complement Saccharomyces cerevisiae CEG1 deficient mutants) [Yamada-Okabe 1998b]; R299A (site-directed mutagenesis, the mutant cannot complement Saccharomyces cerevisiae CEG1 deficient mutants) [Yamada-Okabe 1998b]
Subunits in Homo sapiens: x * 69000, about, HCE1, sequence calculation [Yamada-Okabe 1998b]
pH optimum in Homo sapiens: 7.9 (assay at) [Yamada-Okabe 1998a, Yamada-Okabe 1998b]
Temperature optimum in Homo sapiens: 30 °C (assay at) [Yamada-Okabe 1998a, Yamada-Okabe 1998b]
Cloning in Homo sapiens: gene RNGTT, DNA and amino acid sequence deterination and analysis, genetic organization, human mRNA capping enzyme maps to chromosome 6q16 between STS markers AFMB298ZG9 and AFM185XD10 [Pillutla 1998]; three highly related cDNAs, HCE1 (human mRNA capping enzyme 1), HCE1A, and HCE1B, are cloned from a HeLa cDNA library. DNA and amino acid sequence determination and analysis, sequence comparisons. The HCE1 cDNA has the longest ORF, which can encode a 69 kDa protein. A short region of 69 bp in the 34-half of the HCE1 ORF is missing in HCE1A and HCE1B, and, additionally, HCE1B has an early translation termination signal, which suggests that the latter two cDNAs represent alternatively spliced product. Semiquantitative RT-PCR enzyme expression analysis. Recombinant expression of GST-tagged enzyme variants in Escherichia coli. When expressed from ADH1 promoter, HCE1, but not HCE1A and HCE1B, functionally complements Saccharomyces cerevisiae CEG1 and CET1, the genes for GTase and TPase in yeast, respectively [Yamada-Okabe 1998b]
Purification in Homo sapiens: recombinant GST-tagged enzyme variants from Escherichia coli by glutathione affinity separation [Yamada-Okabe 1998b]
Names used in Homo sapiens: HCE1 [Yamada-Okabe 1998a, Yamada-Okabe 1998b]; HCE1A [Yamada-Okabe 1998a, Yamada-Okabe 1998b]; HCE1B [Yamada-Okabe 1998a, Yamada-Okabe 1998b]; cf. EC 2.7.7.50 [Yamada-Okabe 1998a]; mRNA 5'-capping enzyme triphosphatase 1 [Yamada-Okabe 1998a]; mRNA 5'-triphosphatase [Yamada-Okabe 1998a]; Tpase [Yamada-Okabe 1998a, Yamada-Okabe 1998b]; mRNA-capping enzyme [Pillutla 1998]; RNGTT [Pillutla 1998]; Hce1p [Yamada-Okabe 1998b]; human mRNA capping enzyme 1 [Yamada-Okabe 1998b]; mRNA 5'-capping enzyme [Yamada-Okabe 1998b]

Protein in Semliki forest virus: P08411 (a polyprotein; SFV, an alphavirus) [Vasiljeva 2000]
Natural substrates and products in Semliki forest virus: a 5'-triphospho-[mRNA] + H2O -> a 5'-diphospho-[mRNA] + phosphate [Vasiljeva 2000]
Substrates and products in Semliki forest virus: nonstructural protein Nsp2 of Semliki Forest virus specifically cleaves the gamma,beta-triphosphate bond at the 5'-end of RNA. The same activity is demonstrated for the N-terminal fragment of Semliki Forest virus Nsp2-N (residues 1-470). The C-terminal part of Semliki Forest virus Nsp2-C (residues 471-799) has no RNA triphosphatase activity [Vasiljeva 2000]
Metals and ions in Semliki forest virus: Mg2+ (best at 1.0-2.0 mM) [Vasiljeva 2000]; Mn2+ (best at 0.1 mM, sharp optimum) [Vasiljeva 2000]
KM in Semliki forest virus: capping apparatus kinetics, overview [Vasiljeva 2000]; 0.00299 mM for a 5'-triphospho-[mRNA] (Nsp2-N (N-terminal fragment), pH 7.0, 25°C) [Vasiljeva 2000]
kcat in Semliki forest virus: 0.092 s-1 for a 5'-triphospho-[mRNA] (Nsp2-N (N-terminal fragment), pH 7.0, 25°C) [Vasiljeva 2000]
kcat/KM in Semliki forest virus: 30.77 mM-1 s-1 for a 5'-triphospho-[mRNA] (Nsp2-N (N-terminal fragment), pH 7.0, 25°C) [Vasiljeva 2000]
Function in Semliki forest virus: physiological function (enzyme Nsp2 has several distinct functions. It has nucleoside triphosphatase (NTPase) activity at its N-terminal half, which is vital for the virus replication. Nsp2 has RNA helicase activity, which utilizes NTP hydrolysis as the energy source. The C-terminal part of the protein is a papain-like protease responsible for the autocatalytic cleavages of the nonstructural polyprotein. The C-terminal part has a nuclear localization sequence, which is responsible for sequestering of about half of the molecules to the nucleus during infection. Furthermore, Nsp2 regulates transcription of the subgenomic 26 S RNA. Nsp2 has yet an additional activity required for capping of the virus mRNAs. Capping of cellular mRNAs occurs in the nucleus and comprises four different reactions. RNA 5'-triphosphatase removes the gamma-phosphate from the 5'-end of the nascent RNA molecule (pppRNA -> ppRNA). Guanylyltransferase reacts with a GTP molecule to form a covalent complex with GMP, which is then transferred from guanylyltransferase to the 5'-end of RNA to form G(5')ppp(5')NpRNA. Methylation by guanine-7N-methyltransferase yields an RNA molecule with the cap0 structure (m7GpppNpRNA). Further methylation by nucleoside-2'-O-methyltransferase of the riboses of the penultimate and the adjacent nucleotides yields cap1 and cap2 structures, respectively. Unlike host cellular mRNAs, the capping of alphavirus RNAs takes place in the cytoplasm and is carried out by reactions that differ from the nuclear reactions. Nsp2 hydrolyzes only the gamma,beta-triphosphate bond at the 5'-end of RNA) [Vasiljeva 2000]
Variants in Semliki forest virus: K192N (site-directed mutagenesis, the mutation in the nucleotide-binding site completely abolishes RNA triphosphatase and nucleoside triphosphatase activities of Semliki Forest virus Nsp2 and Nsp2-N (N-terminal fragment)) [Vasiljeva 2000]
pH optimum in Semliki forest virus: 7-8 (broad optimum) [Vasiljeva 2000]
Temperature optimum in Semliki forest virus: 25 °C [Vasiljeva 2000]
Temperature range in Semliki forest virus: 20-42 °C (optimal activity at 25°C, inactivation at 42°C, recombinant enzyme) [Vasiljeva 2000]
Cloning in Semliki forest virus: gene nsP2, recombinant expression of N-terminally His-tagged wild-type and mutant enzymes in Escherichia coli strain BL21(DE3) [Vasiljeva 2000]
Purification in Semliki forest virus: recombinant N-terminally His-tagged wild-type and mutant enzymes from Escherichia coli strain BL21(DE3) by nickel affinity chromatography [Vasiljeva 2000]
Names used in Semliki forest virus: nonstructural protein 2 [Vasiljeva 2000]; nsP2 [Vasiljeva 2000]; RNA 5'-triphosphatase [Vasiljeva 2000]; RNA triphosphatase [Vasiljeva 2000]

Protein in Candida albicans: CET1 (O93803) [Yamada-Okabe 1998a]
Natural substrates and products in Candida albicans: a 5'-triphospho-[mRNA] + H2O -> a 5'-diphospho-[mRNA] + phosphate [Yamada-Okabe 1998a]
Substrates and products in Candida albicans: a 5'-triphospho-[mRNA] + H2O -> a 5'-diphospho-[mRNA] + phosphate ([gamma-32P]ATP-terminated RNA) [Yamada-Okabe 1998a]; cap formation by the eukaryotic GTase (EC 2.7.7.50) requires an RNA with a 5'-diphosphate end as the substrate [Yamada-Okabe 1998a]
Function in Candida albicans: metabolism (during transcription by RNA polymerase II, a cap structure is formed on the 5'-termini of most nascent nuclear pre-mRNAs. Capping of mRNA has been shown to be important for the stabilization, processing, nuclear export, and efficient translation of mRNA. Capping involves at least three enzymes called mRNA 5'-triphosphatase (TPase), mRNA 5'-guanylyltransferase (GTase), and cap methyltransferase (MTase). TPase converts the 5'-triphosphate end of a nascent RNA chain into a diphosphate end, and GTase transfers the GMP moiety of GTP to the newly produced 5'-diphosphate end of RNA to form a blocking structure. Thereafter, MTase attaches a methyl group to the 7 position of the terminal guanosine of RNA. As GTase and TPase are essential for the synthesis of the core cap structure, they are called mRNA 5'-capping enzymes. The physical association of mRNA 5'-guanylyltransferase (GTase) and mRNA 5'-triphosphatase (TPase) is essential for the function of the capping enzyme in vivo) [Yamada-Okabe 1998a]; physiological function (during transcription by RNA polymerase II, a cap structure is formed on the 5'-termini of most nascent nuclear pre-mRNAs. Capping of mRNA has been shown to be important for the stabilization, processing, nuclear export, and efficient translation of mRNA. Capping involves at least three enzymes called mRNA 5'-triphosphatase (TPase), mRNA 5'-guanylyltransferase (GTase), and cap methyltransferase (MTase). TPase converts the 5'-triphosphate end of a nascent RNA chain into a diphosphate end, and GTase transfers the GMP moiety of GTP to the newly produced 5'-diphosphate end of RNA to form a blocking structure. Thereafter, MTase attaches a methyl group to the 7 position of the terminal guanosine of RNA. As GTase and TPase are essential for the synthesis of the core cap structure, they are called mRNA 5'-capping enzymes. The physical association of mRNA 5'-guanylyltransferase (GTase) and mRNA 5'-triphosphatase (TPase) is essential for the function of the capping enzyme in vivo) [Yamada-Okabe 1998a]
Variants in Candida albicans: CaCET1 rescues CET1-deficient Saccharomyces cerevisiae cells when expressed under the control of the ADH1 promoter, whereas the human capping enzyme derivatives that are active for TPase activity but defective in mRNA 5'-guanylyltransferase (GTase) activity do not. Yeast two-hybrid analysis reveals that Candida albicans Cet1p can bind to the Saccharomyces cerevisiae GTase in addition to its endogenous partner, the Candida albicans GTase. In contrast, neither the full-length human capping enzyme nor its TPase domain interact with the yeast GTase. The failure of the human TPase activity to complement an Saccharomyces cerevisiae cet1DELTA null mutation is attributable, at least in part, to the inability of the human capping enzyme to associate with the yeast GTase, and the physical association of GTase and TPase is essential for the function of the capping enzyme in vivo. Complementation of an Saccharomyces cerevisiae ceg1DELTA null mutation by Candida albicans CET1 and interaction of CaCet1p with ScCeg1p (alpha-subunit with mRNA 5'-guanylyltransferase (GTase) activity) [Yamada-Okabe 1998a]
pH optimum in Candida albicans: 7.9 (assay at) [Yamada-Okabe 1998a]
Temperature optimum in Candida albicans: 30 °C (assay at) [Yamada-Okabe 1998a]
Cloning in Candida albicans: gene CET1, DNA and amino acid sequence determination and analysis, sequence comparison, functional expression as GST-tagged enzyme in a CET1-deficient Saccharomyces cerevisiae strain under control of the ADH1 promoter. Complementation of the Saccharomyces cerevisiae ceg1DELTA null mutation by Candida albicans CET1 and interaction of CaCet1p with ScCeg1p [Yamada-Okabe 1998a]
Purification in Candida albicans: recombinant GST-tagged Cet1p from CET1-deficient Saccharomyces cerevisiae strain by glutathione affinity chromatography [Yamada-Okabe 1998a]
Names used in Candida albicans: CaCET1 [Yamada-Okabe 1998a]; CaCet1p [Yamada-Okabe 1998a]; mRNA 5'-capping enzyme triphosphatase 1 [Yamada-Okabe 1998a]; mRNA 5'-triphosphatase [Yamada-Okabe 1998a]; Tpase [Yamada-Okabe 1998a]

Protein in Sindbis virus: P03317 (a polyprotein; an alphavirus) [Vasiljeva 2000]
Natural substrates and products in Sindbis virus: a 5'-triphospho-[mRNA] + H2O -> a 5'-diphospho-[mRNA] + phosphate [Vasiljeva 2000]
Substrates and products in Sindbis virus: nonstructural protein Nsp2 of Sindbis virus specifically cleaves the gamma,beta-triphosphate bond at the 5'-end of RNA [Vasiljeva 2000]
Function in Sindbis virus: physiological function (enzyme Nsp2 has several distinct functions. It has nucleoside triphosphatase (NTPase) activity at its N-terminal half, which is vital for the virus replication. Nsp2 has RNA helicase activity, which utilizes NTP hydrolysis as the energy source. The C-terminal part of the protein is a papain-like protease responsible for the autocatalytic cleavages of the nonstructural polyprotein. The C-terminal part has a nuclear localization sequence, which is responsible for sequestering of about half of the molecules to the nucleus during infection. Furthermore, Nsp2 regulates transcription of the subgenomic 26 S RNA. Nsp2 has yet an additional activity required for capping of the virus mRNAs. Capping of cellular mRNAs occurs in the nucleus and comprises four different reactions. RNA 5'-triphosphatase removes the gamma-phosphate from the 5'-end of the nascent RNA molecule (pppRNA -> ppRNA). Guanylyltransferase reacts with a GTP molecule to form a covalent complex with GMP, which is then transferred from guanylyltransferase to the 5'-end of RNA to form G(5')ppp(5')NpRNA. Methylation by guanine-7N-methyltransferase yields an RNA molecule with the cap0 structure (m7GpppNpRNA). Further methylation by nucleoside-2'-O-methyltransferase of the riboses of the penultimate and the adjacent nucleotides yields cap1 and cap2 structures, respectively. Unlike host cellular mRNAs, the capping of alphavirus RNAs takes place in the cytoplasm and is carried out by reactions that differ from the nuclear reactions) [Vasiljeva 2000]
Cloning in Sindbis virus: gene nsP2, recombinant expression of N-terminally His-tagged wild-type enzyme in Escherichia coli strain BL21(DE3) [Vasiljeva 2000]
Purification in Sindbis virus: recombinant N-terminally His-tagged wild-type enzyme from Escherichia coli strain BL21(DE3) by nickel affinity chromatography [Vasiljeva 2000]
Names used in Sindbis virus: nonstructural protein 2 [Vasiljeva 2000]; nsP2 [Vasiljeva 2000]; RNA 5'-triphosphatase [Vasiljeva 2000]; RNA triphosphatase [Vasiljeva 2000]

Protein in Saccharomyces cerevisiae ATCC 204508: CET1 (O13297) [Itoh 1984]; CET1 (O13297), CTL1 (Q03220) [Rodriguez 1999]
Natural substrates and products in Saccharomyces cerevisiae ATCC 204508: a 5'-triphospho-[mRNA] + H2O -> a 5'-diphospho-[mRNA] + phosphate [Itoh 1984, Rodriguez 1999]
Substrates and products in Saccharomyces cerevisiae ATCC 204508: the enzyme is specific for the gamma-phosphoryl group at the 5'-terminus of RNA, it does not hydrolyze ATP. It can hydrolyze the gamma-phosphoryl group of pppGp, but the RNA substrates with longer chain length are preferred [Itoh 1984]; pppA-terminated poly(A) + H2O -> ppA-terminated poly(A) + phosphate [Itoh 1984]; pppG-terminated mRNA + H2O -> ppG-terminated mRNA + phosphate (lower activity) [Itoh 1984]; enzyme Cet1 releases the gamma-phosphate from the terminal ATP of RNA [Rodriguez 1999]; recombinant CTL1 releases the gamma-phosphate from the 5'-end of RNA to produce a diphosphate terminus. The enzyme is specific for polynucleotide RNA in the presence of magnesium, but becomes specific for nucleotide triphosphates in the presence of manganese. No activity with [gamma32P]ATP-terminated pppA [Rodriguez 1999]; pppApCpC + H2O -> ppApCpC + phosphate ([gamma32P]ATP-terminated trimeric RNA or [alpha32P]ATP-terminated trimeric RNA) [Rodriguez 1999]

Protein in Candida albicans ATCC MYA-2876: CET1 (O93803) [Yamada-Okabe 1998a]
Natural substrates and products in Candida albicans ATCC MYA-2876: a 5'-triphospho-[mRNA] + H2O -> a 5'-diphospho-[mRNA] + phosphate [Yamada-Okabe 1998a]
Substrates and products in Candida albicans ATCC MYA-2876: a 5'-triphospho-[mRNA] + H2O -> a 5'-diphospho-[mRNA] + phosphate ([gamma-32P]ATP-terminated RNA) [Yamada-Okabe 1998a]; cap formation by the eukaryotic GTase (EC 2.7.7.50) requires an RNA with a 5'-diphosphate end as the substrate [Yamada-Okabe 1998a]

References:
[Yamada-Okabe 1998a] Yamada-Okabe, T.; Mio, T.; Matsui, M.; Kashima, Y.; Arisawa, M.; Yamada-Okabe, H. Isolation and characterization of the Candida albicans gene for mRNA 5'-triphosphatase Association of mRNA 5-triphosphatase and mRNA 5-guanylyltransferase activities is essential for the function of mRNA 5-capping enzyme in vivo (1998), FEBS Lett., 435, 49-54 .
[Pillutla 1998] Pillutla, R.; Shimamoto, A.; Furuichi, Y.; Shatkin, A. Human mRNA capping enzyme (RNGTT) and cap methyltransferase (RNMT) map to 6q16 and 18p11.22-p11.23, respectively (1998), Genomics, 54, 351-353 .
[Itoh 1984] Itoh, N.; Mizumoto, K.; Kaziro, Y. Messenger RNA guanylyltransferase from Saccharomyces cerevisiae. II. Catalytic properties (1984), J. Biol. Chem., 259, 13930-13936 .
[Vasiljeva 2000] Vasiljeva, L.; Merits, A.; Auvinen, P.; Kääriänen, L. Identification of a novel function of the alphavirus capping apparatus. RNA 5-triphosphatase activity of Nsp2 (2000), J. Biol. Chem., 275, 17281-17287 .
[Yamada-Okabe 1998b] Yamada-Okabe, T.; Doi, R.; Shimmi, O.; Arisawa, M.; Yamada-Okabe, H. Isolation and characterization of a human cDNA for mRNA 5'-capping enzyme (1998), Nucleic Acids Res., 26, 1700-1706 .
[Rodriguez 1999] Rodriguez, C.; Takagi, T.; Cho, E.; Buratowski, S. A Saccharomyces cerevisiae RNA 5'-triphosphatase related to mRNA capping enzyme (1999), Nucleic Acids Res., 27, 2181-2188 .